Folic Acid (part 13 of 43)
Mus musculus, Comparative Toxicogenomics Database, MeSH D005492

- Folic Acid inhibits the reaction [1,2-Dimethylhydrazine results in increased expression of EIF2B5 mRNA] (PMID 22206623)
- Folic Acid inhibits the reaction [1,2-Dimethylhydrazine results in increased expression of EIF2D mRNA] (PMID 22206623)
- [1,2-Dimethylhydrazine co-treated with Folic Acid] results in decreased expression of EIF2S3X mRNA (PMID 22206623)
- [1,2-Dimethylhydrazine co-treated with Folic Acid] results in decreased expression of EIF3A mRNA (PMID 22206623)
- Folic Acid inhibits the reaction [1,2-Dimethylhydrazine results in increased expression of EIF3B mRNA] (PMID 22206623)
- [1,2-Dimethylhydrazine co-treated with Folic Acid] results in increased expression of EIF3C mRNA (PMID 22206623)
- [Methionine deficiency co-treated with Choline deficiency co-treated with Folic Acid deficiency] results in increased expression of EIF3C mRNA (PMID 20938992)
- [1,2-Dimethylhydrazine co-treated with Folic Acid] results in decreased expression of EIF3E mRNA (PMID 22206623)
- [1,2-Dimethylhydrazine co-treated with Folic Acid] results in decreased expression of EIF3F mRNA (PMID 22206623)
- [Methionine deficiency co-treated with Choline deficiency co-treated with Folic Acid deficiency] results in decreased methylation of EIF3F gene (PMID 20938992)
- [1,2-Dimethylhydrazine co-treated with Folic Acid] results in decreased expression of EIF3G mRNA (PMID 22206623)
- [1,2-Dimethylhydrazine co-treated with Folic Acid] results in decreased expression of EIF3H mRNA (PMID 22206623)
- [1,2-Dimethylhydrazine co-treated with Folic Acid] results in decreased expression of EIF3I mRNA (PMID 22206623)
- [1,2-Dimethylhydrazine co-treated with Folic Acid] results in decreased expression of EIF3J1 mRNA (PMID 22206623)
- [1,2-Dimethylhydrazine co-treated with Folic Acid] results in decreased expression of EIF3L mRNA (PMID 22206623)
- [1,2-Dimethylhydrazine co-treated with Folic Acid] results in decreased expression of EIF3M mRNA (PMID 22206623)
- [Methionine deficiency co-treated with Choline deficiency co-treated with Folic Acid deficiency] results in increased methylation of EIF3M gene (PMID 20938992)
- [1,2-Dimethylhydrazine co-treated with Folic Acid] results in decreased expression of EIF4A2 mRNA (PMID 22206623)
- Folic Acid inhibits the reaction [1,2-Dimethylhydrazine results in increased expression of EIF4A3 mRNA] (PMID 22206623)
- Folic Acid inhibits the reaction [1,2-Dimethylhydrazine results in increased expression of EIF4B mRNA] (PMID 22206623)
- [Methionine deficiency co-treated with Choline deficiency co-treated with Folic Acid deficiency] results in decreased expression of EIF4B mRNA (PMID 20938992)
- [1,2-Dimethylhydrazine co-treated with Folic Acid] results in decreased expression of EIF4E mRNA (PMID 22206623)
- Folic Acid inhibits the reaction [1,2-Dimethylhydrazine results in increased expression of EIF4E2 mRNA] (PMID 22206623)
- [Methionine deficiency co-treated with Choline deficiency co-treated with Folic Acid deficiency] results in increased methylation of and results in decreased expression of EIF4E2 (PMID 20938992)
- [Methionine deficiency co-treated with Choline deficiency co-treated with Folic Acid deficiency] results in increased methylation of EIF4E2 gene (PMID 20938992)
- Folic Acid inhibits the reaction [1,2-Dimethylhydrazine results in increased expression of EIF4E3 mRNA] (PMID 22206623)
- [1,2-Dimethylhydrazine co-treated with Folic Acid] results in increased expression of EIF4EBP1 mRNA (PMID 22206623)
- [1,2-Dimethylhydrazine co-treated with Folic Acid] results in decreased expression of EIF4EBP2 mRNA (PMID 22206623)
- [Methionine deficiency co-treated with Choline deficiency co-treated with Folic Acid deficiency] results in decreased expression of EIF4EBP2 mRNA (PMID 20938992)
- [Methionine deficiency co-treated with Choline deficiency co-treated with Folic Acid deficiency] results in decreased methylation of EIF4EBP2 gene (PMID 20938992)
- [1,2-Dimethylhydrazine co-treated with Folic Acid] results in decreased expression of EIF4EBP3 mRNA (PMID 22206623)
- [1,2-Dimethylhydrazine co-treated with Folic Acid] results in increased expression of EIF4G1 mRNA (PMID 22206623)
- [1,2-Dimethylhydrazine co-treated with Folic Acid] results in decreased expression of EIF4G2 mRNA (PMID 22206623)
- [1,2-Dimethylhydrazine co-treated with Folic Acid] results in decreased expression of EIF4G3 mRNA (PMID 22206623)
- [Methionine deficiency co-treated with Choline deficiency co-treated with Folic Acid deficiency] results in increased methylation of EIF4G3 gene (PMID 20938992)
- [1,2-Dimethylhydrazine co-treated with Folic Acid] results in decreased expression of EIF4H mRNA (PMID 22206623)
- [Methionine deficiency co-treated with Choline deficiency co-treated with Folic Acid deficiency] results in decreased methylation of EIF4H gene (PMID 20938992)
- [1,2-Dimethylhydrazine co-treated with Folic Acid] results in decreased expression of EIF5 mRNA (PMID 22206623)
- [1,2-Dimethylhydrazine co-treated with Folic Acid] results in increased expression of EIF5A2 mRNA (PMID 22206623)
- [1,2-Dimethylhydrazine co-treated with Folic Acid] results in decreased expression of ELAPOR1 mRNA (PMID 22206623)
- [1,2-Dimethylhydrazine co-treated with Folic Acid] results in decreased expression of ELAVL1 mRNA (PMID 22206623)
- [1,2-Dimethylhydrazine co-treated with Folic Acid] results in decreased expression of ELF3 mRNA (PMID 22206623)
- [Methionine deficiency co-treated with Choline deficiency co-treated with Folic Acid deficiency] results in increased expression of ELF3 mRNA (PMID 20938992)
- [Methionine deficiency co-treated with Choline deficiency co-treated with Folic Acid deficiency] results in decreased methylation of ELFN1 gene (PMID 20938992)
- Folic Acid inhibits the reaction [1,2-Dimethylhydrazine results in increased expression of ELK3 mRNA] (PMID 22206623)
- [Methionine deficiency co-treated with Choline deficiency co-treated with Folic Acid deficiency] results in decreased methylation of ELL2 gene (PMID 20938992)
- [1,2-Dimethylhydrazine co-treated with Folic Acid] results in decreased expression of ELMO3 mRNA (PMID 22206623)
- [Methionine deficiency co-treated with Choline deficiency co-treated with Folic Acid deficiency] results in increased expression of ELN mRNA (PMID 20938992)
- [1,2-Dimethylhydrazine co-treated with Folic Acid] results in decreased expression of ELOB mRNA (PMID 22206623)
- [1,2-Dimethylhydrazine co-treated with Folic Acid] results in decreased expression of ELOF1 mRNA (PMID 22206623)
- [1,2-Dimethylhydrazine co-treated with Folic Acid] results in decreased expression of ELOVL1 mRNA (PMID 22206623)
- [1,2-Dimethylhydrazine co-treated with Folic Acid] results in decreased expression of ELOVL5 mRNA (PMID 22206623)
- [1,2-Dimethylhydrazine co-treated with Folic Acid] results in decreased expression of ELOVL6 mRNA (PMID 22206623)
- [Methionine deficiency co-treated with Choline deficiency co-treated with Folic Acid deficiency] results in decreased expression of ELOVL6 mRNA (PMID 20938992)
- [Choline deficiency co-treated with Folic Acid deficiency co-treated with Methionine deficiency] results in increased expression of ELOVL7 mRNA (PMID 29127188)
- [Methionine deficiency co-treated with Choline deficiency co-treated with Folic Acid deficiency] results in increased expression of ELOVL7 mRNA (PMID 20938992)
- [1,2-Dimethylhydrazine co-treated with Folic Acid] results in decreased expression of ELP1 mRNA (PMID 22206623)
- [1,2-Dimethylhydrazine co-treated with Folic Acid] results in increased expression of ELP2 mRNA (PMID 22206623)
- [1,2-Dimethylhydrazine co-treated with Folic Acid] results in decreased expression of ELP3 mRNA (PMID 22206623)
- [1,2-Dimethylhydrazine co-treated with Folic Acid] results in decreased expression of ELP5 mRNA (PMID 22206623)
- [Methionine deficiency co-treated with Choline deficiency co-treated with Folic Acid deficiency] results in increased expression of EMB mRNA (PMID 20938992)
- [Methionine deficiency co-treated with Choline deficiency co-treated with Folic Acid deficiency] results in increased methylation of EMB gene (PMID 20938992)
- [1,2-Dimethylhydrazine co-treated with Folic Acid] results in decreased expression of EMC1 mRNA (PMID 22206623)
- [1,2-Dimethylhydrazine co-treated with Folic Acid] results in decreased expression of EMC2 mRNA (PMID 22206623)
- [1,2-Dimethylhydrazine co-treated with Folic Acid] results in decreased expression of EMC3 mRNA (PMID 22206623)
- [Methionine deficiency co-treated with Choline deficiency co-treated with Folic Acid deficiency] results in increased methylation of EMC3 gene (PMID 20938992)
- [1,2-Dimethylhydrazine co-treated with Folic Acid] results in decreased expression of EMC4 mRNA (PMID 22206623)
- [1,2-Dimethylhydrazine co-treated with Folic Acid] results in decreased expression of EMC6 mRNA (PMID 22206623)
- [1,2-Dimethylhydrazine co-treated with Folic Acid] results in decreased expression of EMC7 mRNA (PMID 22206623)
- [1,2-Dimethylhydrazine co-treated with Folic Acid] results in decreased expression of EMC9 mRNA (PMID 22206623)
- [1,2-Dimethylhydrazine co-treated with Folic Acid] results in decreased expression of EMD mRNA (PMID 22206623)
- [1,2-Dimethylhydrazine co-treated with Folic Acid] results in decreased expression of EMG1 mRNA (PMID 22206623)
- [1,2-Dimethylhydrazine co-treated with Folic Acid] results in decreased expression of EMID1 mRNA (PMID 22206623)
- [Methionine deficiency co-treated with Choline deficiency co-treated with Folic Acid deficiency] results in increased expression of EMILIN2 mRNA (PMID 20938992)
- [Methionine deficiency co-treated with Choline deficiency co-treated with Folic Acid deficiency] results in decreased expression of EMILIN3 mRNA (PMID 20938992)
- [Methionine deficiency co-treated with Choline deficiency co-treated with Folic Acid deficiency] results in increased methylation of EMILIN3 gene (PMID 20938992)
- [Methionine deficiency co-treated with Choline deficiency co-treated with Folic Acid deficiency] results in increased expression of EML1 mRNA (PMID 20938992)
- [1,2-Dimethylhydrazine co-treated with Folic Acid] results in decreased expression of EML2 mRNA (PMID 22206623)
- [Methionine deficiency co-treated with Choline deficiency co-treated with Folic Acid deficiency] results in increased expression of EMP1 mRNA (PMID 20938992)
- [1,2-Dimethylhydrazine co-treated with Folic Acid] results in decreased expression of EMP2 mRNA (PMID 22206623)
- [Methionine deficiency co-treated with Choline deficiency co-treated with Folic Acid deficiency] results in increased expression of EMP2 mRNA (PMID 20938992)
- Folic Acid inhibits the reaction [ochratoxin A results in decreased expression of EMX2 mRNA] (PMID 17688467)
- [Methionine deficiency co-treated with Choline deficiency co-treated with Folic Acid deficiency] results in increased expression of ENAH mRNA (PMID 20938992)
- [1,2-Dimethylhydrazine co-treated with Folic Acid] results in increased expression of ENC1 mRNA (PMID 22206623)
- [Methionine deficiency co-treated with Choline deficiency co-treated with Folic Acid deficiency] results in increased expression of ENC1 mRNA (PMID 20938992)
- [1,2-Dimethylhydrazine co-treated with Folic Acid] results in decreased expression of ENDOD1 mRNA (PMID 22206623)
- [Methionine deficiency co-treated with Choline deficiency co-treated with Folic Acid deficiency] results in decreased methylation of ENDOD1 gene (PMID 20938992)
- [1,2-Dimethylhydrazine co-treated with Folic Acid] results in decreased expression of ENDOG mRNA (PMID 22206623)
- [1,2-Dimethylhydrazine co-treated with Folic Acid] results in increased expression of ENDOV mRNA (PMID 22206623)
- [1,2-Dimethylhydrazine co-treated with Folic Acid] results in decreased expression of ENKD1 mRNA (PMID 22206623)
- [1,2-Dimethylhydrazine co-treated with Folic Acid] results in increased expression of ENO1 mRNA (PMID 22206623)
- [1,2-Dimethylhydrazine co-treated with Folic Acid] results in increased expression of ENOPH1 mRNA (PMID 22206623)
- [Methionine deficiency co-treated with Choline deficiency co-treated with Folic Acid deficiency] results in increased methylation of ENOX1 gene (PMID 20938992)
- [Methionine deficiency co-treated with Choline deficiency co-treated with Folic Acid deficiency] results in decreased expression of ENPP3 mRNA (PMID 20938992)
- Folic Acid inhibits the reaction [1,2-Dimethylhydrazine results in decreased expression of ENPP4 mRNA] (PMID 22206623)
- [1,2-Dimethylhydrazine co-treated with Folic Acid] results in increased expression of ENSA mRNA (PMID 22206623)
- [Methionine deficiency co-treated with Choline deficiency co-treated with Folic Acid deficiency] results in increased expression of ENTPD2 mRNA (PMID 20938992)
- [1,2-Dimethylhydrazine co-treated with Folic Acid] results in increased expression of ENTPD4 mRNA (PMID 22206623)
- [1,2-Dimethylhydrazine co-treated with Folic Acid] results in decreased expression of ENTPD5 mRNA (PMID 22206623)
- [Methionine deficiency co-treated with Choline deficiency co-treated with Folic Acid deficiency] results in increased methylation of ENTPD5 gene (PMID 20938992)
- [1,2-Dimethylhydrazine co-treated with Folic Acid] results in increased expression of ENTREP3 mRNA (PMID 22206623)
- [1,2-Dimethylhydrazine co-treated with Folic Acid] results in decreased expression of ENY2 mRNA (PMID 22206623)
- [1,2-Dimethylhydrazine co-treated with Folic Acid] results in decreased expression of EOLA1 mRNA (PMID 22206623)
- Folic Acid inhibits the reaction [1,2-Dimethylhydrazine results in decreased expression of EPAS1 mRNA] (PMID 22206623)
- [Methionine deficiency co-treated with Choline deficiency co-treated with Folic Acid deficiency] results in decreased expression of EPAS1 mRNA (PMID 20938992)
- [Methionine deficiency co-treated with Choline deficiency co-treated with Folic Acid deficiency] results in decreased methylation of EPAS1 gene (PMID 20938992)
- [Methionine deficiency co-treated with Choline deficiency co-treated with Folic Acid deficiency] results in increased expression of EPB41L1 mRNA (PMID 20938992)
- [1,2-Dimethylhydrazine co-treated with Folic Acid] results in increased expression of EPB41L3 mRNA (PMID 22206623)
- [Methionine deficiency co-treated with Choline deficiency co-treated with Folic Acid deficiency] results in decreased methylation of and results in increased expression of EPB41L4A (PMID 20938992)
- [Methionine deficiency co-treated with Choline deficiency co-treated with Folic Acid deficiency] results in increased expression of EPB41L4A mRNA (PMID 20938992)
- [Methionine deficiency co-treated with Choline deficiency co-treated with Folic Acid deficiency] results in increased methylation of EPB41L4A gene (PMID 20938992)
- [1,2-Dimethylhydrazine co-treated with Folic Acid] results in decreased expression of EPB41L4B mRNA (PMID 22206623)
- [1,2-Dimethylhydrazine co-treated with Folic Acid] results in decreased expression of EPC1 mRNA (PMID 22206623)
- [Methionine deficiency co-treated with Choline deficiency co-treated with Folic Acid deficiency] results in decreased methylation of EPC2 gene (PMID 20938992)
- [1,2-Dimethylhydrazine co-treated with Folic Acid] results in decreased expression of EPCAM mRNA (PMID 22206623)
- [Methionine deficiency co-treated with Choline deficiency co-treated with Folic Acid deficiency] results in increased expression of EPCAM mRNA (PMID 20938992)
- [Methionine deficiency co-treated with Choline deficiency co-treated with Folic Acid deficiency] results in increased expression of EPDR1 mRNA (PMID 20938992)
- [1,2-Dimethylhydrazine co-treated with Folic Acid] results in decreased expression of EPHA2 mRNA (PMID 22206623)
- [Doxorubicin co-treated with Folic Acid] results in increased expression of EPHA7 mRNA (PMID 28608983)
- [Methionine deficiency co-treated with Choline deficiency co-treated with Folic Acid deficiency] results in increased methylation of EPHB1 gene (PMID 20938992)
- [Methionine deficiency co-treated with Choline deficiency co-treated with Folic Acid deficiency] results in increased methylation of EPHB2 gene (PMID 20938992)
- [1,2-Dimethylhydrazine co-treated with Folic Acid] results in increased expression of EPHB3 mRNA (PMID 22206623)
- [1,2-Dimethylhydrazine co-treated with Folic Acid] results in decreased expression of EPHX2 mRNA (PMID 22206623)
- [Methionine deficiency co-treated with Choline deficiency co-treated with Folic Acid deficiency] results in decreased methylation of EPHX3 gene (PMID 20938992)
- Folic Acid inhibits the reaction [1,2-Dimethylhydrazine results in decreased expression of EPN1 mRNA] (PMID 22206623)
- [Methionine deficiency co-treated with Choline deficiency co-treated with Folic Acid deficiency] results in decreased methylation of EPN2 gene (PMID 20938992)
- [1,2-Dimethylhydrazine co-treated with Folic Acid] results in decreased expression of EPS15 mRNA (PMID 22206623)
- [Methionine deficiency co-treated with Choline deficiency co-treated with Folic Acid deficiency] results in increased expression of EPS15 mRNA (PMID 20938992)
- [1,2-Dimethylhydrazine co-treated with Folic Acid] results in decreased expression of EPS15L1 mRNA (PMID 22206623)
- [1,2-Dimethylhydrazine co-treated with Folic Acid] results in decreased expression of EPS8 mRNA (PMID 22206623)
- [Methionine deficiency co-treated with Choline deficiency co-treated with Folic Acid deficiency] results in increased expression of EPS8L3 mRNA (PMID 20938992)
- [Methionine deficiency co-treated with Choline deficiency co-treated with Folic Acid deficiency] results in increased expression of EPSTI1 mRNA (PMID 20938992)
- [1,2-Dimethylhydrazine co-treated with Folic Acid] results in decreased expression of ERAL1 mRNA (PMID 22206623)
- [Methionine deficiency co-treated with Choline deficiency co-treated with Folic Acid deficiency] results in increased expression of ERBB2 mRNA (PMID 20938992)
- [Methionine deficiency co-treated with Choline deficiency co-treated with Folic Acid deficiency] results in decreased expression of ERBB3 mRNA (PMID 20938992)
- Folic Acid inhibits the reaction [Benzo(a)pyrene results in decreased expression of ERCC1 mRNA] (PMID 30020114)
- [Methionine deficiency co-treated with Choline deficiency co-treated with Folic Acid deficiency] results in decreased methylation of ERCC1 gene (PMID 20938992)
- Folic Acid inhibits the reaction [1,2-Dimethylhydrazine results in increased expression of ERCC3 mRNA] (PMID 22206623)
- [1,2-Dimethylhydrazine co-treated with Folic Acid] results in increased expression of ERCC4 mRNA (PMID 22206623)
- [Methionine deficiency co-treated with Choline deficiency co-treated with Folic Acid deficiency] results in decreased methylation of ERCC6 gene (PMID 20938992)
- [Methionine deficiency co-treated with Choline deficiency co-treated with Folic Acid deficiency] results in increased expression of ERCC6L mRNA (PMID 20938992)
- [1,2-Dimethylhydrazine co-treated with Folic Acid] results in increased expression of ERCC6L2 mRNA (PMID 22206623)
- [1,2-Dimethylhydrazine co-treated with Folic Acid] results in decreased expression of ERCC8 mRNA (PMID 22206623)
- Folic Acid inhibits the reaction [1,2-Dimethylhydrazine results in increased expression of ERDR1X mRNA] (PMID 22206623)
- [1,2-Dimethylhydrazine co-treated with Folic Acid] results in decreased expression of ERF mRNA (PMID 22206623)
- [1,2-Dimethylhydrazine co-treated with Folic Acid] results in decreased expression of ERG28 mRNA (PMID 22206623)
- [Methionine deficiency co-treated with Choline deficiency co-treated with Folic Acid deficiency] results in increased methylation of ERGIC1 gene (PMID 20938992)
- [1,2-Dimethylhydrazine co-treated with Folic Acid] results in increased expression of ERGIC3 mRNA (PMID 22206623)
- [1,2-Dimethylhydrazine co-treated with Folic Acid] results in decreased expression of ERH mRNA (PMID 22206623)
- [Methionine deficiency co-treated with Choline deficiency co-treated with Folic Acid deficiency] results in decreased methylation of ERI1 gene (PMID 20938992)
- [1,2-Dimethylhydrazine co-treated with Folic Acid] results in decreased expression of ERLEC1 mRNA (PMID 22206623)
- Folic Acid inhibits the reaction [1,2-Dimethylhydrazine results in decreased expression of ERMP1 mRNA] (PMID 22206623)
- [Methionine deficiency co-treated with Choline deficiency co-treated with Folic Acid deficiency] results in increased methylation of ERN1 gene (PMID 20938992)
- [Methionine deficiency co-treated with Choline deficiency co-treated with Folic Acid deficiency] results in increased methylation of and results in decreased expression of ERO1B (PMID 20938992)
- [Methionine deficiency co-treated with Choline deficiency co-treated with Folic Acid deficiency] results in increased methylation of ERO1B gene (PMID 20938992)
- [1,2-Dimethylhydrazine co-treated with Folic Acid] results in decreased expression of ERP29 mRNA (PMID 22206623)
- Folic Acid inhibits the reaction [1,2-Dimethylhydrazine results in decreased expression of ESCO1 mRNA] (PMID 22206623)
- [Methionine deficiency co-treated with Choline deficiency co-treated with Folic Acid deficiency] results in decreased methylation of ESCO1 gene (PMID 20938992)
- [Methionine co-treated with Choline co-treated with Folic Acid co-treated with Betaine co-treated with Vitamin B 12 co-treated with Zinc co-treated with Phenobarbital] results in increased expression of ESCO2 mRNA (PMID 33549593)
- [1,2-Dimethylhydrazine co-treated with Folic Acid] results in decreased expression of ESD mRNA (PMID 22206623)
- [1,2-Dimethylhydrazine co-treated with Folic Acid] results in increased expression of ESF1 mRNA (PMID 22206623)
- [Methionine deficiency co-treated with Choline deficiency co-treated with Folic Acid deficiency] results in increased expression of ESPL1 mRNA (PMID 20938992)
- [Methionine deficiency co-treated with Choline deficiency co-treated with Folic Acid deficiency] results in increased methylation of ESPN gene (PMID 20938992)
- [1,2-Dimethylhydrazine co-treated with Folic Acid] results in decreased expression of ESRP1 mRNA (PMID 22206623)
- [1,2-Dimethylhydrazine co-treated with Folic Acid] results in decreased expression of ESS2 mRNA (PMID 22206623)
- [Methionine deficiency co-treated with Choline deficiency co-treated with Folic Acid deficiency] results in decreased methylation of ESYT1 gene (PMID 20938992)
- [Methionine deficiency co-treated with Choline deficiency co-treated with Folic Acid deficiency] results in increased methylation of ETF1 gene (PMID 20938992)
- [1,2-Dimethylhydrazine co-treated with Folic Acid] results in decreased expression of ETFA mRNA (PMID 22206623)
- [Methionine deficiency co-treated with Choline deficiency co-treated with Folic Acid deficiency] results in decreased methylation of ETFA gene (PMID 20938992)
- [1,2-Dimethylhydrazine co-treated with Folic Acid] results in decreased expression of ETHE1 mRNA (PMID 22206623)
- [1,2-Dimethylhydrazine co-treated with Folic Acid] results in decreased expression of ETL4 mRNA (PMID 22206623)
- [Methionine deficiency co-treated with Choline deficiency co-treated with Folic Acid deficiency] results in decreased expression of ETNK1 mRNA (PMID 20938992)
- Folic Acid inhibits the reaction [1,2-Dimethylhydrazine results in increased expression of ETS2 mRNA] (PMID 22206623)
- Folic Acid inhibits the reaction [1,2-Dimethylhydrazine results in increased expression of ETV4 mRNA] (PMID 22206623)
- Folic Acid inhibits the reaction [1,2-Dimethylhydrazine results in increased expression of ETV6 mRNA] (PMID 22206623)
- [1,2-Dimethylhydrazine co-treated with Folic Acid] results in decreased expression of EVA1A mRNA (PMID 22206623)
- Folic Acid inhibits the reaction [1,2-Dimethylhydrazine results in increased expression of EVC2 mRNA] (PMID 22206623)
- [Methionine deficiency co-treated with Choline deficiency co-treated with Folic Acid deficiency] results in increased expression of EVC2 mRNA (PMID 20938992)
- [Methionine deficiency co-treated with Choline deficiency co-treated with Folic Acid deficiency] results in increased expression of EVI2A mRNA (PMID 20938992)
- [Methionine deficiency co-treated with Choline deficiency co-treated with Folic Acid deficiency] results in increased expression of EVI2B mRNA (PMID 20938992)
- [1,2-Dimethylhydrazine co-treated with Folic Acid] results in increased expression of EVI5L mRNA (PMID 22206623)
- [Methionine deficiency co-treated with Choline deficiency co-treated with Folic Acid deficiency] results in increased expression of EVL mRNA (PMID 20938992)
- [Methionine deficiency co-treated with Choline deficiency co-treated with Folic Acid deficiency] results in increased expression of EVPL mRNA (PMID 20938992)
- [Methionine deficiency co-treated with Choline deficiency co-treated with Folic Acid deficiency] results in decreased methylation of EVX1 gene (PMID 20938992)
- [1,2-Dimethylhydrazine co-treated with Folic Acid] results in increased expression of EWSR1 mRNA (PMID 22206623)
- [Methionine deficiency co-treated with Choline deficiency co-treated with Folic Acid deficiency] results in decreased expression of EXD1 mRNA (PMID 20938992)
- [Methionine deficiency co-treated with Choline deficiency co-treated with Folic Acid deficiency] results in increased methylation of and results in decreased expression of EXD2 (PMID 20938992)
- [Methionine deficiency co-treated with Choline deficiency co-treated with Folic Acid deficiency] results in increased methylation of EXD2 gene (PMID 20938992)
- [Methionine deficiency co-treated with Choline deficiency co-treated with Folic Acid deficiency] results in increased expression of EXO1 mRNA (PMID 20938992)
- [1,2-Dimethylhydrazine co-treated with Folic Acid] results in decreased expression of EXO5 mRNA (PMID 22206623)
- Folic Acid inhibits the reaction [1,2-Dimethylhydrazine results in decreased expression of EXOC2 mRNA] (PMID 22206623)
- [1,2-Dimethylhydrazine co-treated with Folic Acid] results in decreased expression of EXOC3L4 mRNA (PMID 22206623)
- [Methionine deficiency co-treated with Choline deficiency co-treated with Folic Acid deficiency] results in decreased methylation of EXOC7 gene (PMID 20938992)
- [1,2-Dimethylhydrazine co-treated with Folic Acid] results in decreased expression of EXOC8 mRNA (PMID 22206623)
- [Methionine deficiency co-treated with Choline deficiency co-treated with Folic Acid deficiency] results in increased methylation of EXOC8 gene (PMID 20938992)
- Folic Acid inhibits the reaction [1,2-Dimethylhydrazine results in increased expression of EXOSC10 mRNA] (PMID 22206623)
- [1,2-Dimethylhydrazine co-treated with Folic Acid] results in increased expression of EXOSC2 mRNA (PMID 22206623)
- Folic Acid inhibits the reaction [1,2-Dimethylhydrazine results in increased expression of EXOSC4 mRNA] (PMID 22206623)
- [1,2-Dimethylhydrazine co-treated with Folic Acid] results in decreased expression of EXOSC5 mRNA (PMID 22206623)
- [1,2-Dimethylhydrazine co-treated with Folic Acid] results in decreased expression of EXOSC6 mRNA (PMID 22206623)
- [1,2-Dimethylhydrazine co-treated with Folic Acid] results in decreased expression of EXOSC8 mRNA (PMID 22206623)
- [Methionine deficiency co-treated with Choline deficiency co-treated with Folic Acid deficiency] results in decreased methylation of EXOSC8 gene (PMID 20938992)
- [Methionine deficiency co-treated with Choline deficiency co-treated with Folic Acid deficiency] results in decreased expression of EXPH5 mRNA (PMID 20938992)
- [1,2-Dimethylhydrazine co-treated with Folic Acid] results in decreased expression of EXT2 mRNA (PMID 22206623)
- [1,2-Dimethylhydrazine co-treated with Folic Acid] results in decreased expression of EXTL2 mRNA (PMID 22206623)
- [1,2-Dimethylhydrazine co-treated with Folic Acid] results in increased expression of EXTL3 mRNA (PMID 22206623)
- [1,2-Dimethylhydrazine co-treated with Folic Acid] results in increased expression of EZH1 mRNA (PMID 22206623)
- [1,2-Dimethylhydrazine co-treated with Folic Acid] results in decreased expression of EZR mRNA (PMID 22206623)
- [Methionine deficiency co-treated with Choline deficiency co-treated with Folic Acid deficiency] results in increased expression of EZR mRNA (PMID 20938992)
- [1,2-Dimethylhydrazine co-treated with Folic Acid] results in decreased expression of F11R mRNA (PMID 22206623)
- [1,2-Dimethylhydrazine co-treated with Folic Acid] results in decreased expression of F2R mRNA (PMID 22206623)
- [Methionine deficiency co-treated with Choline deficiency co-treated with Folic Acid deficiency] results in decreased methylation of F2R gene (PMID 20938992)
- [1,2-Dimethylhydrazine co-treated with Folic Acid] results in decreased expression of F3 mRNA (PMID 22206623)
- [1,2-Dimethylhydrazine co-treated with Folic Acid] results in increased expression of F9 mRNA (PMID 22206623)
- [Methionine deficiency co-treated with Choline deficiency co-treated with Folic Acid deficiency] results in decreased methylation of and results in increased expression of FA2H (PMID 20938992)
- [Methionine deficiency co-treated with Choline deficiency co-treated with Folic Acid deficiency] results in decreased methylation of FA2H gene (PMID 20938992)
- [Methionine deficiency co-treated with Choline deficiency co-treated with Folic Acid deficiency] results in increased expression of FA2H mRNA (PMID 20938992)
- [1,2-Dimethylhydrazine co-treated with Folic Acid] results in decreased expression of FAAP20 mRNA (PMID 22206623)
- [1,2-Dimethylhydrazine co-treated with Folic Acid] results in increased expression of FABP3 mRNA (PMID 22206623)
- [Methionine deficiency co-treated with Choline deficiency co-treated with Folic Acid deficiency] results in increased expression of FABP3 mRNA (PMID 20938992)
- [Methionine deficiency co-treated with Choline deficiency co-treated with Folic Acid deficiency] results in increased methylation of FABP3 gene (PMID 20938992)
